source (SBML model, repository sybila/biodivine-boolean-models)

Organism: Homo sapiens


Species
- Complex 1_complex: symbol csa20; levels 0-1; GO:0045271
- mtDNA encoded OXPHOS units_complex_mitochondrial matrix: symbol csa60; levels 0-1
- OXPHOS factors_complex: symbol csa44; levels 0-1
- complex 2_complex_mitochondrial matrix: symbol csa24; levels 0-1; GO:0045273
- complex 3_complex: symbol csa34; levels 0-1; GO:0045275
- complex 2_complex_mitochondrial matrix: symbol csa84; levels 0-1; GO:0045273
- ATP Synthase_complex: symbol csa47; levels 0-1; GO:0005753
- mtDNA encoded OXPHOS units_complex_mitochondrial matrix: symbol csa98; levels 0-1; fixed
- complex 4_complex: symbol csa35; levels 0-1; GO:0045277
- paraquat dication_complex: symbol csa50; levels 0-1
- MT tRNAs_complex: symbol csa55; levels 0-1
- Mt-dNTP pool_complex: symbol csa52; levels 0-1; fixed
- Mt-tRNA synthetase_complex: symbol csa53; levels 0-1; fixed
- Mt translation_complex: symbol csa58; levels 0-1; fixed
- Mt-DNA repair_complex: symbol csa54; levels 0-1; fixed
- Mt replication_complex: symbol csa57; levels 0-1; fixed; GO:0006264
- Nsp8-affected Mt ribosomal proteins_complex: symbol csa90; levels 0-1
- MT transcription_complex: symbol csa56; levels 0-1; fixed
- mtDNA encoded OXPHOS units_complex_mitochondrial matrix: symbol csa103; levels 0-1; fixed
- Mt ribosomal proteins_complex: symbol csa51; levels 0-1; fixed
- TOM complex_complex: symbol csa92; levels 0-1; fixed; GO:0005742
- TIM22 complex_complex: symbol csa93; levels 0-1; GO:0042721
- TIM23 complex_complex: symbol csa94; levels 0-1; fixed; GO:0005744
- TIM9-TIM10 complex_complex: symbol csa95; levels 0-1; GO:0042719
- PRDX_complex: symbol csa97; levels 0-1; fixed
- NADH_simple_molecule: symbol sa2; levels 0-1; fixed; CHEBI:16908
- NAD+_simple_molecule: symbol sa3; levels 0-1; CHEBI:15846
- Q_simple_molecule_mitochondrial matrix: symbol sa6; levels 0-1; CHEBI:16389
- Cyt C_mitochondrial matrix: symbol sa13; levels 0-1; fixed; UniProt P99999 CYCS
- H+_ion_mitochondrion: symbol sa18; levels 0-1; CHEBI:29235
- H+_ion_mitochondrial matrix: symbol sa19; levels 0-1; CHEBI:29235
- O^_2-_endsuper__simple_molecule: symbol sa23; levels 0-1; CHEBI:29356
- O_2__simple_molecule: symbol sa24; levels 0-1; CHEBI:15379
- ADP_simple_molecule: symbol sa30; levels 0-1; fixed; CHEBI:16761
- Pi_simple_molecule: symbol sa32; levels 0-1; fixed; CHEBI:18367
- ATP_simple_molecule: symbol sa33; levels 0-1; CHEBI:15422
- SIRT3: symbol sa205; levels 0-1; fixed; UniProt Q9NTG7 SIRT3
- Q_simple_molecule_mitochondrial matrix: symbol sa219; levels 0-1; fixed; CHEBI:16389
- QH_2__simple_molecule_mitochondrial matrix: symbol sa220; levels 0-1; CHEBI:17976
- Cyt C_mitochondrial matrix: symbol sa253; levels 0-1; UniProt P99999 CYCS
- QH_2__simple_molecule_mitochondrial matrix: symbol sa255; levels 0-1; fixed; CHEBI:17976
- superoxide_simple_molecule: symbol sa354; levels 0-1; CHEBI:1842
- H_2_O_2__simple_molecule: symbol sa355; levels 0-1; CHEBI:16240
- H_2_O_simple_molecule: symbol sa356; levels 0-1; CHEBI:15377
- SOD2: symbol sa358; levels 0-1; UniProt P04179 SOD2
- ROS_simple_molecule: symbol sa362; levels 0-1
- HO_simple_molecule: symbol sa363; levels 0-1
- hydroxide_simple_molecule: symbol sa364; levels 0-1; CHEBI:16234
- Fe2+_ion: symbol sa365; levels 0-1; CHEBI:29033
- Fe3+_ion: symbol sa366; levels 0-1; CHEBI:29034
- SOD1: symbol sa372; levels 0-1; fixed; UniProt P00441 SOD1
- GPX1: symbol sa378; levels 0-1; fixed; UniProt P07203 GPX1
- GPX4: symbol sa379; levels 0-1; fixed; UniProt P36969 GPX4
- glutathione disulfide_simple_molecule: symbol sa380; levels 0-1; CHEBI:58297
- glutathione_simple_molecule: symbol sa381; levels 0-1; CHEBI:16856
- NADPH_simple_molecule: symbol sa382; levels 0-1; fixed; CHEBI:16474
- NADP(+)_simple_molecule: symbol sa383; levels 0-1; CHEBI:18009
- GSR: symbol sa384; levels 0-1; fixed; UniProt P00390 GSR
- CAT: symbol sa385; levels 0-1; fixed; UniProt P04040 CAT
- TXN2: symbol sa391; levels 0-1; UniProt Q99757 TXN2
- TXNRD2: symbol sa393; levels 0-1; fixed; UniProt Q9NNW7 TXNRD2
- paraquat_simple_molecule: symbol sa397; levels 0-1; CHEBI:34905
- mt mRNA_rna: symbol sa459; levels 0-1; CHEBI:33699
- TFAM: symbol sa460; levels 0-1; fixed; UniProt Q00059 TFAM
- mt DNA damage_phenotype: symbol sa461; levels 0-1; fixed
- mt DNA replication_phenotype: symbol sa463; levels 0-1
- Nsp8: symbol sa494; levels 0-1; fixed
- Orf9c: symbol sa498; levels 0-1; fixed
- Nsp7: symbol sa499; levels 0-1; fixed
- TCA_phenotype: symbol sa500; levels 0-1; fixed
- mt DNA_gene: symbol sa652; levels 0-1; GO:0000262
- damaged mt DNA_gene: symbol sa653; levels 0-1
- NDUFB9: symbol sa661; levels 0-1
- NDUFA1: symbol sa665; levels 0-1
- ECSIT: symbol sa667; levels 0-1
- ACAD9: symbol sa668; levels 0-1
- NDUFAF7: symbol sa669; levels 0-1
- precursor protein N-terminus binding: symbol sa690; levels 0-1; GO:0047485
- Orf9b: symbol sa691; levels 0-1; fixed
- TRMT1: symbol sa692; levels 0-1; fixed
- Nsp4: symbol sa695; levels 0-1; fixed
- TIMM29: symbol sa700; levels 0-1; fixed
- ATP5MG: symbol sa710; levels 0-1; fixed
- Nsp6: symbol sa713; levels 0-1; fixed

Logical rules
- Complex 1_complex: level 1 if sa665 = 1 and sa661 = 1 and csa98 = 1 and csa44 = 1 or sa2 = 1 and csa20 = 1; otherwise 0
   inputs: NDUFA1 (activates), NDUFB9 (activates), mtDNA encoded OXPHOS units_complex_mitochondrial matrix (csa98) (activates), OXPHOS factors_complex (activates), NADH_simple_molecule (activates), Complex 1_complex (activates)
   PMID 23149385, PMID 30030361, PMID 19355884
- mtDNA encoded OXPHOS units_complex_mitochondrial matrix (csa60): level 1 if (csa58 = 1 or csa51 = 1 or csa90 = 1) and sa459 = 1; otherwise 0
   inputs: mt mRNA_rna (activates), Mt translation_complex (activates), Mt ribosomal proteins_complex (activates), Nsp8-affected Mt ribosomal proteins_complex (activates)
   PMID 23149385
- OXPHOS factors_complex: level 1 if sa668 = 1 and sa667 = 1 and sa669 = 1; otherwise 0
   inputs: ACAD9 (activates), ECSIT (activates), NDUFAF7 (activates)
   PMID 30030361, PMID 23149385
- complex 2_complex_mitochondrial matrix (csa24): level 1 if sa205 = 1 or csa44 = 1 or csa84 = 1 and sa219 = 1 and csa20 = 1; otherwise 0
   inputs: SIRT3 (activates), OXPHOS factors_complex (activates), complex 2_complex_mitochondrial matrix (csa84) (activates), Q_simple_molecule_mitochondrial matrix (sa219) (activates), Complex 1_complex (activates)
   PMID 25991374
- complex 3_complex: level 1 if csa103 = 1 and csa44 = 1 or csa20 = 1 and sa219 = 1; otherwise 0
   inputs: mtDNA encoded OXPHOS units_complex_mitochondrial matrix (csa103) (activates), OXPHOS factors_complex (activates), Complex 1_complex (activates), Q_simple_molecule_mitochondrial matrix (sa219) (activates)
   PMID 23149385, PMID 30030361
- complex 2_complex_mitochondrial matrix (csa84): level 1 if csa24 = 1 and sa500 = 1; otherwise 0
   inputs: complex 2_complex_mitochondrial matrix (csa24) (activates), TCA_phenotype (activates)
   PMID 31082116
- ATP Synthase_complex: level 1 if sa18 = 1 or sa18 = 1 or sa18 = 1 or sa710 = 1 and sa713 = 0; otherwise 0
   inputs: H+_ion_mitochondrion (activates), ATP5MG (activates), Nsp6 (inhibits)
   PMID 31115493
- complex 4_complex: level 1 if csa103 = 1 and csa44 = 1 or csa34 = 1 and sa253 = 1; otherwise 0
   inputs: mtDNA encoded OXPHOS units_complex_mitochondrial matrix (csa103) (activates), OXPHOS factors_complex (activates), complex 3_complex (activates), Cyt C_mitochondrial matrix (sa253) (activates)
   PMID 30030361, PMID 23149385
- paraquat dication_complex: level 1 if sa397 = 1 and sa24 = 1; otherwise 0
   inputs: paraquat_simple_molecule (activates), O_2__simple_molecule (activates)
   PMID 26336579
- MT tRNAs_complex: level 1 if (csa53 = 1 or sa692 = 1) and sa652 = 1; otherwise 0
   inputs: mt DNA_gene (activates), Mt-tRNA synthetase_complex (activates), TRMT1 (activates)
   PMID 23149385
- Nsp8-affected Mt ribosomal proteins_complex: level 1 if sa494 = 0; otherwise 0
   inputs: Nsp8 (inhibits)
- TIM22 complex_complex: level 1 if sa700 = 1 and sa695 = 0; otherwise 0
   inputs: TIMM29 (activates), Nsp4 (inhibits)
- TIM9-TIM10 complex_complex: level 1 if sa695 = 0; otherwise 0
   inputs: Nsp4 (inhibits)
- NAD+_simple_molecule: level 1 if sa2 = 1 and csa20 = 1; otherwise 0
   inputs: NADH_simple_molecule (activates), Complex 1_complex (activates)
   PMID 19355884
- Q_simple_molecule_mitochondrial matrix (sa6): level 1 if sa24 = 1 and sa13 = 1 and sa19 = 1 and sa255 = 1 and csa34 = 1; otherwise 0
   inputs: O_2__simple_molecule (activates), Cyt C_mitochondrial matrix (sa13) (activates), H+_ion_mitochondrial matrix (activates), QH_2__simple_molecule_mitochondrial matrix (sa255) (activates), complex 3_complex (activates)
   PMID 25991374
- H+_ion_mitochondrion: level 1 if sa19 = 1 and csa20 = 1 or sa24 = 1 and sa13 = 1 and sa19 = 1 and sa255 = 1 and csa34 = 1 or csa34 = 1; otherwise 0
   inputs: H+_ion_mitochondrial matrix (activates), Complex 1_complex (activates), O_2__simple_molecule (activates), Cyt C_mitochondrial matrix (sa13) (activates), QH_2__simple_molecule_mitochondrial matrix (sa255) (activates), complex 3_complex (activates)
   PMID 29464561, PMID 25991374, PMID 31115493
- H+_ion_mitochondrial matrix: level 1 if csa47 = 1 or sa355 = 1 and sa364 = 1 or sa2 = 1 and csa20 = 1 or sa354 = 1 and sa366 = 1; otherwise 0
   inputs: ATP Synthase_complex (activates), H_2_O_2__simple_molecule (activates), hydroxide_simple_molecule (activates), NADH_simple_molecule (activates), Complex 1_complex (activates), superoxide_simple_molecule (activates), Fe3+_ion (activates)
   PMID 26071769, PMID 19355884, PMID 26071769
- O^_2-_endsuper__simple_molecule: level 1 if sa24 = 1 and sa13 = 1 and sa19 = 1 and sa255 = 1 and csa34 = 1; otherwise 0
   inputs: O_2__simple_molecule (activates), Cyt C_mitochondrial matrix (sa13) (activates), H+_ion_mitochondrial matrix (activates), QH_2__simple_molecule_mitochondrial matrix (sa255) (activates), complex 3_complex (activates)
   PMID 25991374
- O_2__simple_molecule: level 1 if sa354 = 1 and sa366 = 1; otherwise 0
   inputs: superoxide_simple_molecule (activates), Fe3+_ion (activates)
   PMID 26071769
- ATP_simple_molecule: level 1 if (csa47 = 1 or sa19 = 1) and sa30 = 1 and sa32 = 1; otherwise 0
   inputs: ADP_simple_molecule (activates), Pi_simple_molecule (activates), ATP Synthase_complex (activates), H+_ion_mitochondrial matrix (activates)
   PMID 25991374
- QH_2__simple_molecule_mitochondrial matrix (sa220): level 1 if csa84 = 1 and sa219 = 1 and csa20 = 1; otherwise 0
   inputs: complex 2_complex_mitochondrial matrix (csa84) (activates), Q_simple_molecule_mitochondrial matrix (sa219) (activates), Complex 1_complex (activates)
   PMID 25991374
- Cyt C_mitochondrial matrix (sa253): level 1 if sa24 = 1 and sa13 = 1 and sa19 = 1 and sa255 = 1 and csa34 = 1; otherwise 0
   inputs: O_2__simple_molecule (activates), Cyt C_mitochondrial matrix (sa13) (activates), H+_ion_mitochondrial matrix (activates), QH_2__simple_molecule_mitochondrial matrix (sa255) (activates), complex 3_complex (activates)
   PMID 25991374
- superoxide_simple_molecule: level 1 if sa355 = 1 and sa364 = 1 or sa24 = 1 or sa24 = 1 or sa397 = 1 and sa24 = 1; otherwise 0
   inputs: H_2_O_2__simple_molecule (activates), hydroxide_simple_molecule (activates), O_2__simple_molecule (activates), paraquat_simple_molecule (activates)
   PMID 26071769, PMID 26071769, PMID 26071769, PMID 26336579
- H_2_O_2__simple_molecule: level 1 if sa354 = 1 and sa19 = 1 and sa372 = 1 or sa354 = 1 and sa19 = 1 and sa358 = 1; otherwise 0
   inputs: superoxide_simple_molecule (activates), H+_ion_mitochondrial matrix (activates), SOD1 (activates), SOD2 (activates)
   PMID 26071769, PMID 26071769
- H_2_O_simple_molecule: level 1 if sa355 = 1 and sa391 = 1 and csa97 = 1 or (sa379 = 1 or sa378 = 1) and sa355 = 1 and sa381 = 1 or sa355 = 1 and sa385 = 1 or sa355 = 1 and sa364 = 1; otherwise 0
   inputs: H_2_O_2__simple_molecule (activates), TXN2 (activates), PRDX_complex (activates), glutathione_simple_molecule (activates), GPX4 (activates), GPX1 (activates), CAT (activates), hydroxide_simple_molecule (activates)
   PMID 26071769, PMID 26071769, PMID 29464561, PMID 26071769
- SOD2: level 1 if sa205 = 1; otherwise 0
   inputs: SIRT3 (activates)
   PMID 26071769
- ROS_simple_molecule: level 1 if sa354 = 1 or sa354 = 1 or sa364 = 1 or sa355 = 1; otherwise 0
   inputs: superoxide_simple_molecule (activates), hydroxide_simple_molecule (activates), H_2_O_2__simple_molecule (activates)
   PMID 26071769, PMID 26071769, PMID 26071769, PMID 26071769
- HO_simple_molecule: level 1 if sa355 = 1 and sa365 = 1 or sa364 = 1 and sa365 = 1; otherwise 0
   inputs: H_2_O_2__simple_molecule (activates), Fe2+_ion (activates), hydroxide_simple_molecule (activates)
   PMID 26071769, PMID 26071769
- hydroxide_simple_molecule: level 1 if sa355 = 1 and sa365 = 1; otherwise 0
   inputs: H_2_O_2__simple_molecule (activates), Fe2+_ion (activates)
   PMID 26071769
- Fe2+_ion: level 1 if sa354 = 1 and sa366 = 1; otherwise 0
   inputs: superoxide_simple_molecule (activates), Fe3+_ion (activates)
   PMID 26071769
- Fe3+_ion: level 1 if sa355 = 1 and sa365 = 1 or sa364 = 1 and sa365 = 1; otherwise 0
   inputs: H_2_O_2__simple_molecule (activates), Fe2+_ion (activates), hydroxide_simple_molecule (activates)
   PMID 26071769, PMID 26071769
- glutathione disulfide_simple_molecule: level 1 if (sa379 = 1 or sa378 = 1) and sa355 = 1 and sa381 = 1; otherwise 0
   inputs: H_2_O_2__simple_molecule (activates), glutathione_simple_molecule (activates), GPX4 (activates), GPX1 (activates)
   PMID 26071769
- glutathione_simple_molecule: level 1 if sa380 = 1 and sa382 = 1 and sa384 = 1; otherwise 0
   inputs: glutathione disulfide_simple_molecule (activates), NADPH_simple_molecule (activates), GSR (activates)
   PMID 26071769
- NADP(+)_simple_molecule: level 1 if sa380 = 1 and sa382 = 1 and sa384 = 1 or sa391 = 1 and sa382 = 1 and sa393 = 1; otherwise 0
   inputs: glutathione disulfide_simple_molecule (activates), NADPH_simple_molecule (activates), GSR (activates), TXN2 (activates), TXNRD2 (activates)
   PMID 26071769, PMID 12032145
- TXN2: level 1 if sa355 = 1 and sa391 = 1 and csa97 = 1 or sa391 = 1 and sa382 = 1 and sa393 = 1; otherwise 0
   inputs: H_2_O_2__simple_molecule (activates), TXN2 (activates), PRDX_complex (activates), NADPH_simple_molecule (activates), TXNRD2 (activates)
   PMID 26071769, PMID 12032145
- paraquat_simple_molecule: level 1 if (csa20 = 1 or sa354 = 1) and csa50 = 1; otherwise 0
   inputs: paraquat dication_complex (activates), Complex 1_complex (activates), superoxide_simple_molecule (activates)
   PMID 26336579, PMID 18039652
- mt mRNA_rna: level 1 if (sa460 = 1 or csa56 = 1) and sa652 = 1 and sa653 = 0; otherwise 0
   inputs: mt DNA_gene (activates), TFAM (activates), MT transcription_complex (activates), damaged mt DNA_gene (inhibits)
   PMID 23149385
- mt DNA replication_phenotype: level 1 if sa460 = 1 or csa57 = 1 or csa52 = 1; otherwise 0
   inputs: TFAM (activates), Mt replication_complex (activates), Mt-dNTP pool_complex (activates)
   PMID 23149385, PMID 23149385, PMID 23149385
- mt DNA_gene: level 1 if sa463 = 1 and sa461 = 0 or (sa460 = 1 or csa54 = 1 or csa52 = 1) and sa653 = 1; otherwise 0
   inputs: mt DNA damage_phenotype (inhibits), mt DNA replication_phenotype (activates), damaged mt DNA_gene (activates), TFAM (activates), Mt-DNA repair_complex (activates), Mt-dNTP pool_complex (activates)
   PMID 23149385, PMID 23149385
- damaged mt DNA_gene: level 1 if sa652 = 1 and sa461 = 1; otherwise 0
   inputs: mt DNA_gene (activates), mt DNA damage_phenotype (activates)
   PMID 23149385
- NDUFB9: level 1 if sa498 = 0; otherwise 0
   inputs: Orf9c (inhibits)
- NDUFA1: level 1 if sa498 = 0; otherwise 0
   inputs: Orf9c (inhibits)
- ECSIT: level 1 if sa498 = 0; otherwise 0
   inputs: Orf9c (inhibits)
- ACAD9: level 1 if sa498 = 0; otherwise 0
   inputs: Orf9c (inhibits)
- NDUFAF7: level 1 if sa499 = 0; otherwise 0
   inputs: Nsp7 (inhibits)
- precursor protein N-terminus binding: level 1 if (csa92 = 1 or csa93 = 1 or csa94 = 1 or csa95 = 1) and sa691 = 0; otherwise 0
   inputs: TOM complex_complex (activates), TIM22 complex_complex (activates), Orf9b (inhibits), TIM23 complex_complex (activates), TIM9-TIM10 complex_complex (activates)